MNXR148525: acetylalkylglycerol acetylhydrolase

Reaction: acetate (MNXM26) + 1-O-(1,2-saturated-alkyl)-sn-glycerol (MNXM728900) = 1-O-alkyl-2-acetyl-sn-glycerol (MNXM730084) + H2O (WATER)
Not balanced or not checked.
Compounds:
- acetate (MNXM26; chebi:30089), C2H3O2, charge -1, SMILES CC(=O)[O-]
- 1-O-(1,2-saturated-alkyl)-sn-glycerol (MNXM728900; chebi:83957), C4H9O3*, charge 0, SMILES [*]COC[C@@H](O)CO
- 1-O-alkyl-2-acetyl-sn-glycerol (MNXM730084; metacycM:1-O-ALKYL-2-ACETYL-SN-GLYCEROL), C6H11O4*, charge 0, SMILES [*]COC[C@H](CO)OC(C)=O
- H2O (WATER; mnx:WATER), H2O, charge 0, SMILES [H]O[H]
EC numbers: 3.1.1.71 (acetylalkylglycerol acetylhydrolase)

The same reaction in each source database:
- MetaCyc 3.1.1.71-RXN: H2O + 1-O-alkyl-2-acetyl-sn-glycerol => H+ + acetate + 1-O-alkyl-sn-glycerol
